Possible Homo sapiens genes, matched automatically to the figure's text: PRKN, PARK7, TOX, PINK1

Caption: (A) shows a simplified, linear view of the aggregation pathway of α-synuclein (in blue). The monomer of α-synuclein is a natively unfolded protein with several repeats, shown by dark bars on the monomer. The protein has an innate tendency to aggregate with other molecules of α-synuclein, first into oligomers (also known as protofibrils), then into fibrils. It is the fibrillar forms of α-synuclein that are deposited into the classic pathological structures of PD, Lewy bodies. There are several studies that suggest that the oligomeric intermediates are the major toxic species, although this is not certain. (B) shows the recessive mutations associated with parkinsonism and their possible relationships to subcellular targets, either mitochondria (left) or the proteasome (right). Insults to either of these can cause cellular damage and may interact. For example, proteasome inhibitors can cause mitochondrial damage, which can be antagonized by PINK1. Parkin can promote the turnover of proteasomal substrates, and DJ-1 can prevent mitochondrial damage.Quite whether (B) relates to (A) is not clear, but recent results with DJ-1 imply that DJ-1 has chaperone activity towards oligomers of α-synuclein (see text). Although there is much to be done to resolve the order of these events, it is likely that, either alone or in concert, damage to multiple cellular pathways leads to neuronal dysfunction and, eventually, cell death.
Paper: Molecules That Cause or Prevent Parkinson's Disease. Mark R Cookson. PLoS Biol. 2004 Nov;2(11):e401. PMC526782, F1
Pathway figure: Molecules That Cause or Prevent Parkinson's Disease
